Neuro-immune-metabolic interactions during homeostasis
Neuro-immune-metabolism: The tripod system of homeostasis. Divija Deshpande, et al. Immunol Lett. ;240:77-97. PMC7611970, F1

The upper panel shows interactions in the intestine. Glucose is used as a metabolic substrate by all neurons and immune cells Th2 cells, Th17 cells, B cells and ILC3. The M2 macrophages, ILC2, naïve T cells and also B cells utilize fatty oxidation pathway to derive energy. The naïve T cells derive energy from amino acid metabolism as well. The immune cells secrete factors, which affect the enteric neuronal functions. For e.g., IL-10 and IL-4 bind to their cognate receptors on neurons to prevent inflammatory signaling. Neuronal function is also affected availability of metabolic substrates. They in turn regulate the glycolysis via the neuropeptides POMC, GLP-1 and Gal, whereas norepinephrine is required for efficient lipolysis via fatty acid oxidation. Together these interactions are required for physiological functions in the gut namely gut motility, mucosal barrier integrity and nutrient absorption. The lower panel depicts interactions occurring in the extremities. The legs, for e.g., are innervated by the sensory neurons broadly classified as CGRP+, NF200+ or IB4 binding. A sensory stimulus triggers cellular interactions aimed to restore homeostasis. The neurons release the neuropeptides CGRP and SP, which recruit macrophages, mast cells, neutrophils and DCs. The inflammatory factors such as TNF-α, histamines may cause proinflammatory signaling and hyperexcitability of neurons. However, antiinflammatory cytokines released by the immune cells (IL-10) and inhibitory neuropeptides released by the neurons (POMC and GABA) deactivate the immune cells and also prevent neuronal hyperexcitability and ensuing pain. The immune cells and neurons utilize glycolysis to perform these functions.
